Text mining of the figure suggests these Homo sapiens genes: TG, CRYGD, APPL1, TSHR, CD44, LHCGR, AVPR2

Caption: Schematic showing intracellular sites at which GPCR signaling has been described. GPCRs are produced within the biosynthetic pathway and reside in plasma membranes from which they generate G protein signaling. Following receptor internalization via clathrin-coated pits (CCPs) GPCRs can internalize to very early endosomes (VEEs, which are characterized by the presence of leucine zipper 1), or early endosomes, from which additional G protein signaling can be produced. GPCRs including LHR and FFAR2 can signal from VEEs, while receptors including V2R and PTH1R can signal from early endosomes, which may involve β-arrestin (βarr). GPCRs may be trafficked via retromer complexes to the trans-Golgi network. TSHR signals from these sites to generate cAMP and CREB-mediated transcription
Paper: Genetic variants of accessory proteins and G proteins in human genetic disease. Miles D. Thompson, et al. Crit Rev Clin Lab Sci. 2025 Jan 1;62(2). PMC11854058, F7
Pathway figure: Schematic showing intracellular sites at which GPCR signaling has been described
